Central nervous system (CNS)
Organism: Homo sapiens
Source: UniProt tissue, tissue

Members (3):
1. ENPP2, NTRK2, TOX3